BMC Shell Protein Superfamily (Transporter Classification Database)
============================================================

Bacterial Micro/NanoCompartment Shell Protein Pores Bacterial Micro- or Nano-compartments fall into a class of proteinaceous 'organelles' or machines that serve a specific metabolic function (Saier 2013 [PMID 23920489]). The metabolic enzymes are sorrounded by 'shell' proteins, many of which are homologous and form oligomeric structures containing substrate selective pores through which substrates/products/intermediates can pass with differing permeabilities (Park et al. 2017 [PMID 28829618]). BMC shell constituents can be classified depending on their oligomerization state as hexamers (BMC-H), pentamers (BMC-P) or trimers (BMC-T) (Barthe L et al, 2023 [PMID 38011088]). Shell proteins may resemble viral capsid proteins and have a cellular orign (Krupovic & Koonin, 2017 [PMID 29132422]). BMCs are not found in archaea and eukaryotes (Ravcheev et al., 2019 [PMID: 31333721]).
1.S.1 - The Bacterial Microcompartment Shell/Pore-forming Protein-1 (BMC-SP1) Family
1.S.2 - The Bacterial Microcompartment Shell/Pore-forming Protein-2 (BMC-SP2) Family